Pathway figure: Calcium-calcineurin signaling pathway reducing Alpha-synuclein (Alpha-Syn) toxicity by reducing its misfolding in Saccharomyces cerevisiae and enhanced membrane localization when Cnb1p overproduced
Paper: Tuning beneficial calcineurin phosphatase activation to counter α-synuclein toxicity in a yeast model of Parkinson’s disease. Srishti Chawla, et al. Neural Regen Res. 2025 Jan;20(1). PMC11246142, F1

Caption: Schematic representation of calcium-calcineurin signaling pathway reducing α-synuclein (α-Syn) toxicity by reducing its misfolding in Saccharomyces cerevisiae and enhanced membrane localization when Cnb1p overproduced.Upon binding with calcium calmodulin-dependent kinase Cmk2p further activates calcineurin (CN) phosphatase (Cna1p/Cna2p) which dephosphorylates the downstream transcription factor Crz1p. The dephosphorylated Crz1p stimulates the expression of an array of target genes related to calcium homeostasis and also an unknown factor (?-to be identified, X). Under unstressed and calcium-replete conditions, Cnb1p leads to balanced proteostasis. Whereas, compromised Calcineurin phosphatase activity either its absence or genetic perturbation, triggers protein misfolding (pM) and shifts the flux of native protein (pN) towards proteotoxicity and protein aggregates (pA), suggesting that calcineurin activity is limiting for proteostasis under normal conditions. A flat red arrowhead represents an inhibitory effect and a pointed arrowhead (black) represents activation. CN-a Ca2+/calmodulin-regulated type 2B protein phosphatase, Cna1p-Calcineurin A; one isoform (the other is Cna2p alias Cmp2p) of the catalytic subunit of calcineurin, Cnb1p-Calcineurin B; regulatory subunit of calcineurin, Cmd1p-Calmodulin; Ca2+ binding protein which also activates CN, Cmk2p-Calmodulin-dependent protein kinase in yeast Crz1p-Transcription factor, activates transcription of stress response genes; nuclear localization is positively regulated by calcineurin-mediated dephosphorylation and α-Syn, a Parkinson’s disease associated protein. Created with BioRender.com
